Relations of Homo sapiens SNURF in Comparative Toxicogenomics Database, through Pathway Commons
Gene-to-gene relations here were derived automatically, often by joining two papers through a shared chemical. They need not mean that one gene acts on the other.

SNURF has its expression controlled by INS [PMID 28628672].
SNURF is affected by (+)-catechin [PMID 24763279]; 2-methylcholine [PMID 21179406]; 3-isobutyl-1-methyl-7H-xanthine [PMID 28628672]; CGP 52608 [PMID 28238834]; acrylamide [PMID 32763439]; aflatoxin B1 [PMID 28458013]; bisphenol A [PMID 25047013, 25181051, 28628672, 30903817]; caffeine [PMID 35688186]; cisplatin [PMID 27392435]; dexamethasone [PMID 28628672]; doxorubicin [PMID 29803840]; indometacin [PMID 28628672].
SNURF is in a complex with RORA.